Curated chemical-gene interactions, Comparative Toxicogenomics Database
Organism: Rattus norvegicus

The compound results in increased activity of protein:
- Cat, Nqo1 (PMID 31708532)

The compound results in increased phosphorylation of protein:
- Mapk1, Mapk3 (PMID 15844002)

The compound results in decreased expression of protein:
- Plin2 (PMID 15844002)

The compound affects the localization of protein:
- Srebf1 (PMID 19371623)

Interactions in context:
- the compound inhibits the reaction [Monocrotaline results in increased expression of ACE protein] (PMID 30466619)
- the compound inhibits the reaction [Monocrotaline results in decreased expression of ACE2 protein] (PMID 30466619)
- the compound inhibits the reaction [AGT protein binds to AGTR1A protein] (PMID 30466619)
- the compound inhibits the reaction [Monocrotaline results in increased expression of AGT protein] (PMID 30466619)
- the compound inhibits the reaction [Monocrotaline results in increased expression of AGTR1A protein] (PMID 30466619)
- the compound inhibits the reaction [Monocrotaline results in increased phosphorylation of AKT1 protein] (PMID 30466619)
- the compound inhibits the reaction [Monocrotaline results in increased expression of CTNNB1 protein] (PMID 30466619)
- the compound inhibits the reaction [Monocrotaline results in increased expression of EDN1 protein] (PMID 30466619)
- the compound inhibits the reaction [Monocrotaline results in increased expression of EDNRA protein] (PMID 30466619)
- the compound inhibits the reaction [Pyruvaldehyde results in decreased activity of GLO1 protein] (PMID 28919305)
- the compound promotes the reaction [Pyruvaldehyde results in increased expression of GPX1 mRNA] (PMID 28919305)
- the compound inhibits the reaction [Monocrotaline results in increased phosphorylation of GSK3B protein] (PMID 30466619)
- the compound inhibits the reaction [Pyruvaldehyde results in decreased expression of IL1B protein] (PMID 28919305)
- the compound inhibits the reaction [Pyruvaldehyde results in decreased expression of INS2 mRNA] (PMID 28919305)
- 2-(2-amino-3-methoxyphenyl)-4H-1-benzopyran-4-one inhibits the reaction [the compound results in increased phosphorylation of MAPK1 protein] (PMID 15844002)
- the compound inhibits the reaction [Monocrotaline results in increased phosphorylation of MAPK1 protein] (PMID 30466619)
- U 0126 inhibits the reaction [the compound results in increased phosphorylation of MAPK1 protein] (PMID 15844002)
- 2-(2-amino-3-methoxyphenyl)-4H-1-benzopyran-4-one inhibits the reaction [the compound results in increased phosphorylation of MAPK3 protein] (PMID 15844002)
- the compound inhibits the reaction [Monocrotaline results in increased phosphorylation of MAPK3 protein] (PMID 30466619)
- U 0126 inhibits the reaction [the compound results in increased phosphorylation of MAPK3 protein] (PMID 15844002)
- the compound inhibits the reaction [Monocrotaline results in increased expression of NOS2 protein] (PMID 30466619)
- the compound inhibits the reaction [Monocrotaline results in decreased expression of NOS3 protein] (PMID 30466619)
- [the compound co-treated with Pyruvaldehyde] results in increased expression of PDX1 mRNA (PMID 28919305)
- [the compound co-treated with Pyruvaldehyde] results in increased expression of PPARGC1A protein (PMID 28919305)
- [the compound co-treated with Pyruvaldehyde] results in increased expression of SIRT1 protein (PMID 28919305)

Effects on cell and tissue processes:
- the compound inhibits the reaction [Pyruvaldehyde results in increased apoptotic process], in Pancreas, Islets of Langerhans, Cell Line, Tumor (PMID 28919305)
- the compound inhibits the reaction [Hydrogen Peroxide results in increased cell death], in PC12 Cells (PMID 31708532)
- the compound inhibits the reaction [Oxidopamine results in increased cell death], in PC12 Cells (PMID 31708532)
- the compound results in increased gastric motility, in Stomach (PMID 31614129)
- the compound inhibits the reaction [Pyruvaldehyde results in decreased insulin secretion], in Pancreas, Islets of Langerhans, Cell Line, Tumor (PMID 28919305)
- the compound results in increased intestinal motility, in Intestines (PMID 31614129)
- the compound inhibits the reaction [[Adenosine Diphosphate co-treated with ferrous sulfate] results in increased membrane lipid catabolic process], in Mitochondria, Liver (PMID 10068519)
- the compound results in decreased membrane lipid catabolic process, in Heart, Mitochondria (PMID 8886485)
- the compound results in decreased membrane lipid catabolic process, in Mitochondria (PMID 12859431)
- the compound results in decreased membrane lipid catabolic process, in Brain (PMID 12859431)
- the compound inhibits the reaction [Pyruvaldehyde results in increased reactive oxygen species biosynthetic process], in Pancreas, Islets of Langerhans, Cell Line, Tumor (PMID 28919305)
- the compound affects regulation of blood pressure, in Brain (PMID 12859431)

Compound: magnolol (MeSH C005498)
